MNXR198220: sucrose synthase

Reaction: UDP + sucrose + H(+) = keto-D-fructose + UDP-alpha-D-glucose
Mass and charge balanced.
Compounds:
- UDP (MNXM1102128; chebi:58223), C9H11N2O12P2, charge -3, SMILES O=C1C=CN([C@@H]2O[C@H](COP(=O)([O-])OP(=O)([O-])[O-])[C@@H](O)[C@H]2O)C(=O)N1
- sucrose (MNXM1104180; chebi:17992), C12H22O11, charge 0, SMILES OC[C@H]1O[C@@](CO)(O[C@H]2O[C@H](CO)[C@@H](O)[C@H](O)[C@H]2O)[C@@H](O)[C@@H]1O
- H(+) (MNXM1; mnx:PROTON), H, charge 1, SMILES [H+]
- keto-D-fructose (MNXM1363863; chebi:48095), C6H12O6, charge 0, SMILES O=C(CO)[C@@H](O)[C@H](O)[C@H](O)CO
- UDP-alpha-D-glucose (MNXM1364019; chebi:58885), C15H22N2O17P2, charge -2, SMILES O=C1C=CN([C@@H]2O[C@H](COP(=O)([O-])OP(=O)([O-])O[C@H]3O[C@H](CO)[C@@H](O)[C@H](O)[C@H]3O)[C@@H](O)[C@H]2O)C(=O)N1
EC numbers: 2.4.1.13 (sucrose synthase); 2.4.1.14 (sucrose-phosphate synthase)

The same reaction in each source database:
- SABIO-RK 590: D-Fructose + UDPglucose = UDP + Sucrose
- SABIO-RK 8404: UDP-D-glucose + D-Fructose = UDP + Sucrose
